SynGO synapse annotation of Pafah1b1
Organism: Mus musculus
Type: Gene Ontology causal activity model
Rationale: Fig.1: "In vivo two photon time lapse imaging in adolescent and young adult Lis1+/+ and Lis1+/- mice." - "Significant decreases occurred in turnover and elimination rates of filopodia in Lis1+/- animals over 10 min (Fig 1A and B, Supporting Information Fig 1A). " Fig.2: "Downregulation of RhoA in Lis1+/- neurons rescues motility in a subset of filopodia." Fig.4: "Reduced spine density in young pyramidal neurons of Lis1+/- mice.". Experimental description: - M&M: "Mice Animals .."

Annotated activities:
1. activity of Pafah1b1 [PMID 23483716]
   part of: regulation of postsynapse organization (occurs in glutamatergic synapse (part of hippocampal formation)) [PMID 23483716]

Gene products: Pafah1b1